Organism: Homo sapiens
Source: OmniPath curated lncRNA targets

Targets, direction not stated (1):
- ATG13 (autophagy related 13): ncRDeathDB; PMID 24879147

lncRNA: FLJ11812 (TGFB2 overlapping transcript 1)
